Pathway figure: A model depicting the role of the G134.5 protein in inhibiting signaling through the integrated stress response pathway
Paper: Herpes Simplex Virus 1 Infection Activates the Endoplasmic Reticulum Resident Kinase PERK and Mediates eIF-2α Dephosphorylation by the γ134.5 Protein. Guofeng Cheng, et al. J Virol. 2005 Feb;79(3):1379-1388. PMC544103, F7
Automatic matches of the figure's words to Homo sapiens gene names (unchecked): EIF2AK2, EIF2AK3, PPP1R15A

Caption: A model depicting the role of the γ134.5 protein in inhibiting signaling through the integrated stress response pathway. HSV-1 infection triggers cellular responses involving PKR and PERK. The dsRNA produced by HSV early in infection activates PKR. In addition, viral proteins accumulated during infection activate PERK in the ER. Activation of PKR and PERK leads to eIF-2α phosphorylation and thereby shuts off protein synthesis. To block cellular responses, the γ134.5 protein recruits PP1, forming a complex that dephosphorylates eIF-2α. Phosphorylation of eIF-2α also activates the expression of GADD34, which serves as a feedback loop to mediate eIF-2α dephosphorylation by binding to PP1.
